MNXR133687: penicillin amidase

Reaction: 2-Nitro-5-[(Phenylacetyl)amino]benzoic acid + H2O = 5-Amino-2-nitrobenzoic acid + H(+) + 2-phenylacetate
Mass and charge balanced.
EC numbers: 3.5.1.11 (penicillin amidase)

The same reaction in each source database:
- SABIO-RK 8105: H2O + 2-Nitro-5-[(Phenylacetyl)amino]benzoic acid = Phenylacetic acid + 5-Amino-2-nitrobenzoic acid
